Organism: Homo sapiens

Regulation collected from pathway and interaction resources:
- NR1I2 (Nuclear receptor subfamily 1 group I member 2) induces transcription of [this gene product] [HTRI, HTRIdb, DoRothEA confidence D; PMID 19129222]

Intercellular roles and location: intracellular

Target: CEP112
Identifier: Q8N8E3
Protein name: Centrosomal protein of 112 kDa